A model of how a p66B/Sufu complex inhibits Gli transcriptional activity and a Mycbp/Gli complex enhances Gli transcriptional activity in the nucleus
Regulation of Sufu activity by p66β and Mycbp provides new insight into vertebrate Hedgehog signaling. Chuwen Lin, et al. Genes Dev. 2014 Nov 15;28(22):2547-2563. PMC4233246, F7

A model of how a p66β/Sufu complex inhibits Gli transcriptional activity and a Mycbp/Gli complex enhances Gli transcriptional activity in the nucleus. In the absence of Hh signaling, Sufu-bound Gli (such as Gli2) is inactive, since Sufu recruits p66β (and other proteins) to block Gli-mediated Hh target gene expression. Hh pathway activation leads to dissociation of Sufu/p66β from Gli, releasing Gli inhibition and priming Gli protein for activating Hh targets. p66β may recruit components of the NuRD repressor complex or other players to inhibit Gli-mediated Hh responses. We propose that Mycbp is recruited to the Sufu/Gli protein complex in the absence of Hh signaling but remains inactive. How Mycbp is inactivated is not known. Upon Hh pathway activation, Sufu/p66β dissociation from Gli (likely Gli1/2) enhances Mycbp/Gli interaction and enables Mycbp to promote Gli protein activity and Hh target gene expression. The molecular mechanism by which Mycbp enhances Hh responses is unclear. Post-translational modifications of Sufu, Gli, p66β, and Mycbp could influence their interactions and confer important properties of Hh responses. It is also possible that other activators/repressors also control nuclear Gli activity and exhibit functional redundancy with p66β/Mycbp. (R) Repressor; (FL) full-length.

Possible Homo sapiens genes, matched automatically to the figure's text: MYCBP, SUFU, GLI2, GLI1
